Biosynthetic pathway of the active moult hormone, 20-hydroxyecdysone, in Panulirus ornatus, highlighting the molecular structure changes (left) through a series of chemical reactions catalysed by Cytochrome P450s (outlined in green)
Ontogeny of the Cytochrome P450 Superfamily in the Ornate Spiny Lobster (Panulirus ornatus). Courtney L. Lewis, et al. Int J Mol Sci. 2024 Jan;25(2). PMC10816631, F1

The biosynthetic pathway of the active moult hormone, 20-hydroxyecdysone, in Panulirus ornatus, highlighting the molecular structure changes (left) through a series of chemical reactions catalysed by Cytochrome P450s (outlined in green). The majority of the steps in this pathway (blue box) occur predominantly within the Y-organs (endocrine glands depicted by red marks) which is homologous to the prothoracic glands of insects. The initial reactions are synthesized by unknown enzymes, thus named the “black box” (outlined in black). The final conversion to the active moult hormone, 20-hydroxyecdysone (orange box), takes place in the target tissues
